Caption: C. burnetii. C. burnetii cells replicate in a bacterium-modified vacuole that shares many characteristics with lysosomes as well as with autophagosomes. Although C. burnetii cells passively traffic through the default endocytic pathway, as evidenced by the sequential recruitment of Rab5 and Rab7, their delivery to lysosomes is delayed as a result of interactions with the host autophagy pathway. Interactions with the autophagy pathway, such as the recruitment of LC3 and Rab24, as well as the formation of the spacious replicative vacuole require bacterial protein synthesis. EE, early endosome; LE, late endosome; Lys, lysosome, AP, autophagosome.
Paper: Manipulation of Rab GTPase Function by Intracellular Bacterial Pathogens. John H. Brumell, et al. Microbiol Mol Biol Rev. 2007 Dec;71(4):636-652. PMC2168649, F2
Pathway figure: Manipulation of Rab GTPase Function by Intracellular Bacterial Pathogens
